MNXR195686: shikimate O-hydroxycinnamoyltransferase

Reaction: 4-coumaroyl-CoA (MNXM1363815) + shikimate (MNXM602) = trans-4-coumaroylshikimate (MNXM2787) + CoA (MNXM727276)
Mass and charge balanced.
Compounds:
- 4-coumaroyl-CoA (MNXM1363815; chebi:57355), C30H38N7O18P3S, charge -4, SMILES CC(C)(COP(=O)([O-])OP(=O)([O-])OC[C@H]1O[C@@H](N2C=NC3=C2N=CN=C3N)[C@H](O)[C@@H]1OP(=O)([O-])[O-])[C@@H](O)C(=O)NCCC(=O)NCCSC(=O)C=CC1=CC=C(O)C=C1
- shikimate (MNXM602; chebi:36208), C7H9O5, charge -1, SMILES O=C([O-])C1=C[C@@H](O)[C@@H](O)[C@H](O)C1
- trans-4-coumaroylshikimate (MNXM2787; chebi:57768), C16H15O7, charge -1, SMILES O=C(/C=C/C1=CC=C(O)C=C1)O[C@@H]1CC(C(=O)[O-])=C[C@@H](O)[C@H]1O
- CoA (MNXM727276; chebi:57287), C21H32N7O16P3S, charge -4, SMILES CC(C)(COP(=O)([O-])OP(=O)([O-])OC[C@H]1O[C@@H](N2C=NC3=C2N=CN=C3N)[C@H](O)[C@@H]1OP(=O)([O-])[O-])[C@@H](O)C(=O)NCCC(=O)NCCS
EC numbers: 2.3.1.133 (shikimate O-hydroxycinnamoyltransferase)

The same reaction in each source database:
- Rhea 12124: shikimate + 4-coumaroyl-CoA = trans-4-coumaroylshikimate + CoA
- SABIO-RK 2354: 4-Coumaroyl-CoA + Shikimate = Coenzyme A + 4-Coumaroylshikimate
